EC 1.4.1.B5: glutamate synthase (NAD(P)H) (BRENDA)
Reaction: 2 L-glutamate + NAD(P)+ = L-glutamine + 2-oxoglutarate + NAD(P)H + H+
Class: Oxidoreductases > Acting on the CH-NH2 group of donors > With NAD+ or NADP+ as acceptor
Synonyms: GOGAT
BRENDA pathways: glutamate and glutamine metabolism
KEGG pathways: Alanine, aspartate and glutamate metabolism; Biosynthesis of secondary metabolites; Microbial metabolism in diverse environments; Nitrogen metabolism
MetaCyc pathways: L-glutamine degradation II

Protein:
- Haemonchus contortus, Teladorsagia circumcincta [Umair 2011]

Natural substrates and products:
- 2 L-glutamate + NAD+ <=> L-glutamine + 2-oxoglutarate + NADH + H+; Haemonchus contortus, Teladorsagia circumcincta [Umair 2011]
- 2 L-glutamate + NADP+ <=> L-glutamine + 2-oxoglutarate + NADPH + H+; Haemonchus contortus, Teladorsagia circumcincta [Umair 2011]

Cofactors:
- NAD+; Haemonchus contortus, Teladorsagia circumcincta [Umair 2011]
- NADH; Haemonchus contortus, Teladorsagia circumcincta [Umair 2011]
- NADP+; Haemonchus contortus, Teladorsagia circumcincta [Umair 2011]
- NADPH; Haemonchus contortus, Teladorsagia circumcincta [Umair 2011]

Metals and ions:
- NH4Cl (activates); Haemonchus contortus [Umair 2011]

Activators (+):
- NH4Cl (activates); Teladorsagia circumcincta [Umair 2011]

Inhibitors (-):
- azaserine (strong inhibition); Haemonchus contortus, Teladorsagia circumcincta [Umair 2011]

KM:
- 0.6 mM for 2-oxoglutarate (pH 7.5, 30°C, L3 stage enzyme); Teladorsagia circumcincta [Umair 2011]
- 0.6 mM for L-glutamine (pH 7.5, 30°C, L3 stage enzyme); Teladorsagia circumcincta [Umair 2011]
- 0.8 mM for 2-oxoglutarate (pH 7.5, 30°C, adult worm enzyme); Teladorsagia circumcincta [Umair 2011]
- 0.9 mM for 2-oxoglutarate (pH 7.5, 30°C); Haemonchus contortus [Umair 2011]
- 1 mM for L-glutamine (pH 7.5, 30°C); Haemonchus contortus [Umair 2011]
- 1.5 mM for L-glutamine (pH 7.5, 30°C, adult worm enzyme); Teladorsagia circumcincta [Umair 2011]

Specific activity:
- 0.024-0.041 µmol/min/mg (pH 7.5, 30°C, L3 stage); Teladorsagia circumcincta [Umair 2011]
- 0.033-0.059 µmol/min/mg (pH 7.5, 30°C, adult worm); Haemonchus contortus [Umair 2011]
- 0.051-0.095 µmol/min/mg (pH 7.5, 30°C, adult worm); Teladorsagia circumcincta [Umair 2011]

Source tissue:
- no activity in L3 stage; Haemonchus contortus [Umair 2011]
- larva (L3 stage); Teladorsagia circumcincta [Umair 2011]

pH optimum:
- 7.5; Haemonchus contortus, Teladorsagia circumcincta [Umair 2011]

Temperature optimum:
- 30 °C (assay at); Haemonchus contortus, Teladorsagia circumcincta [Umair 2011]

Names used:
- GOGAT; Haemonchus contortus, Teladorsagia circumcincta [Umair 2011]

References:
[Umair 2011] Umair, S.; Bland, R.J.; Simpson, H.V. Glutamate synthase, but not GABA shunt enzymes, contributes to nitrogen metabolism of the sheep abomasal nematode parasites Haemonchus contortus and Teladorsagia circumcincta (2011), Exp. Parasitol., 127, 9-13.